# PSMF1
Type: protein
Organism: Homo sapiens
Identifier: Q92530
Protein name: Proteasome inhibitor PI31 subunit

Curated causal relations that act on it:
- TNKS (Poly [ADP-ribose] polymerase tankyrase-1) destabilizes PSMF1 by ADP-ribosylation.
  Evidence (PMID 23622245; Homo sapiens, HEK-293 cell): We identify the ADP-ribosyltransferase tankyrase (TNKS) and the 19S assembly chaperones dp27 and dS5b as direct binding partners of the proteasome regulator PI31. TNKS-mediated ADP-ribosylation of PI31 drastically reduces its affinity for 20S proteasome alpha subunits to relieve 20S repression by PI31.
- TNKS2 (Poly [ADP-ribose] polymerase tankyrase-2) destabilizes PSMF1 by ADP-ribosylation.
  Evidence (PMID 23622245; Homo sapiens, HEK-293 cell): We identify the ADP-ribosyltransferase tankyrase (TNKS) and the 19S assembly chaperones dp27 and dS5b as direct binding partners of the proteasome regulator PI31. TNKS-mediated ADP-ribosylation of PI31 drastically reduces its affinity for 20S proteasome alpha subunits to relieve 20S repression by PI31.